Organism: Homo sapiens

Ligands in cell-cell communication lists:
COL8A2 (Collagen alpha-2(VIII) chain): listed by CellTalkDB, ConnectomeDB2025, LIANA consensus, NicheNet v2; PMID 31691803
COL8A1 (Collagen alpha-1(VIII) chain): listed by ConnectomeDB2025; PMID 31691803

Receptor: SLC4A11
Protein name: Solute carrier family 4 member 11